OptFlux repository model Nmb_iTM560: Cell wall biosynthesis
Organism: an organism that the file does not name
1 reaction.
The model file names no subsystems; reactions are grouped by the subsystem or pathway that their identifiers have in BiGG, VMH, KEGG or MetaCyc, so a group may be only a fragment of its pathway.

1. PEPGLY
   0.005556 murein4px4px4pOAc + 0.008334 murein4p4p4pOAc <-> 0.1389 pepglycan_NM  (periplasm)